MNXR207252: reaction in the MetaNetX namespace

Reaction: 3,3',5-triiodo-L-thyronine [side 1] + hydrogencarbonate [side 2] + S-Glutathionyl-Ethacrynic-Acid [side 2] = 3,3',5-triiodo-L-thyronine [side 2] + hydrogencarbonate [side 1] + S-Glutathionyl-Ethacrynic-Acid [side 1]
Mass and charge balanced. Transport between compartments.
Compounds:
- 3,3',5-triiodo-L-thyronine (MNXM1013; chebi:533015), C15H12I3NO4, charge 0, SMILES [NH3+][C@@H](CC1=CC(I)=C(OC2=CC=C(O)C(I)=C2)C(I)=C1)C(=O)[O-]
- hydrogencarbonate (MNXM1094693; chebi:17544), CHO3, charge -1, SMILES [H]OC(=O)[O-]
- S-Glutathionyl-Ethacrynic-Acid (MNXM1372797; vmhM:HC02201), C23H25Cl2N3O9S, charge -1, SMILES C=C(CC)C(=O)C1=C(Cl)C(Cl)=C(OCC(=O)SC[C@H](N=C([O-])CCC(N)C([O])=O)C(O)=NCC(=O)O)C=C1

The same reaction in each source database:
- VMH r2211: Bicarbonate [cytosol] + 3,3,5-triiodo-L-thyronine [extracellular] + S-Glutathionyl-Ethacrynic-Acid [cytosol] => Bicarbonate [extracellular] + 3,3,5-triiodo-L-thyronine [cytosol] + S-Glutathionyl-Ethacrynic-Acid [extracellular]
